MNXR198033: vitamin D3 24-hydroxylase

Reaction: 2 an oxidized adrenodoxin (MNXM1195) + (5E)-(24R)-24,25-dihydroxy-[6,19,19-trideutrio]vitamin D3 / (5E)-(24R)-24,25-dihydroxy-[6,19,19-trideutrio]cholecalciferol (MNXM738711) + H2O (WATER) = calcidiol (MNXM1371241) + 2 H(+) (MNXM1) + O2 (MNXM735438) + 2 a reduced  adrenodoxin (MNXM804)
Mass and charge balanced.
Compounds:
- an oxidized adrenodoxin (MNXM1195; metacycM:Oxidized-adrenal-ferredoxins), Fe2S2*8, charge 2, SMILES [*][*][Fe+3]1([*][*])[S-2][Fe+3]([*][*])([*][*])[S-2]1
- (5E)-(24R)-24,25-dihydroxy-[6,19,19-trideutrio]vitamin D3 / (5E)-(24R)-24,25-dihydroxy-[6,19,19-trideutrio]cholecalciferol (MNXM738711; chebi:196393), C27H44O3, charge 0, SMILES C=C1CC[C@H](O)C/C1=C\C=C1/CCC[C@]2(C)[C@@H]([C@H](C)CC[C@@H](O)C(C)(C)O)CC[C@@H]12
- H2O (WATER; mnx:WATER), H2O, charge 0, SMILES [H]O[H]
- calcidiol (MNXM1371241; metacycM:CALCIDIOL), C27H44O2, charge 0, SMILES C=C1CC[C@H](O)C/C1=C\C=C1/CCC[C@]2(C)[C@@H]([C@H](C)CCCC(C)(C)O)CC[C@@H]12
- H(+) (MNXM1; mnx:PROTON), H, charge 1, SMILES [H+]
- O2 (MNXM735438; chebi:15379), O2, charge 0, SMILES O=O
- a reduced  adrenodoxin (MNXM804; metacycM:Reduced-adrenal-ferredoxins), Fe2S2*8, charge 1, SMILES [*][*][Fe+2]1([*][*])[S-2][Fe+3]([*][*])([*][*])[S-2]1
EC numbers: 1.14.15.16 (vitamin D3 24-hydroxylase)

The same reaction in each source database:
- MetaCyc RXN-12069: calcidiol + 2 a reduced  adrenodoxin + 2 H+ + dioxygen => secalciferol + 2 an oxidized adrenodoxin + H2O
